Signaling by ERBB2 KD Mutants (part 1 of 2)

Organism: Homo sapiens
Source: Reactome R-HSA-9664565

Part of: Signaling by ERBB2 in Cancer

Mutations in the kinase domain (KD) of ERBB2 result in constitutive activation of ERBB2 signaling, facilitate heterodimerization of ERBB2 with other EGFR family members and increase the signaling intensity, leading to cellular transformation (Kancha et al. 2011).
Only a subset of potential heterodimerization partners has been tested for most ERBB2 KD mutant proteins, so our annotations here are correspondingly limited. ERBB2 L755S and ERBB2 V777L cancer variants were shown to heterodimerize with ERBB3 (HER3) at a higher rate than wild type ERBB2 (Croessmann et al. 2019). Increased activity of ERBB2 L755S, ERBB2 L755P, ERBB2 V777L, ERBB2 D769H, ERBB2 D769Y, ERBB2 V842I, ERBB2 R896C and ERBB2 G778_P780dup in the presence of either EGFR (Kancha et al. 2011, Bose et al. 2013) or ERBB3 (Kancha et al. 2011, Bose et al. 2013, Collier et al. 2013) as a heterodimerization partner was also observed. The interplay of ERBB2 G778_P780dup, ERBB2 I767M and ERBB2 R896C with ERBB3 has not been tested. ERBB2 L869R mutant shows increased activity in the presence of ERBB3, which is further augmented in the presence of dimerization-facilitating ERBB3 E928G mutants (Hanker et al. 2017). The interplay of ERBB2 L869R with EGFR has not been tested. Heterodimerization of ERBB2 KD mutants with ERBB4 has not been tested and ERBB4 is a candidate heterodimerization partner for these KD variants.
ERBB2 H878Y mutant has ten times higher kinase activity than the wild type ERBB2 (Hu, Wan et al. 2015; Hu, Hu et al. 2015), but its heterodimerization properties have not been studied and it is therefore annotated as a candidate.
Ligand requirements have not been studied in the context of heterodimerization of ERBB2 KD mutants, but it is assumed that ligands are required.
The signaling properties of ERBB2 L755M (Gonzalez-Alonso et al. 2015), ERBB2 L755W (COSMIC database: Forbes et al. 2017), ERBB2 V777E (Dietz et al. 2017), ERBB2 V777M (Lee et al. 2006, Ross et al. 2016, Zehir et al. 2017), ERBB2 D769N (Tschui et al. 2015), ERBB2 V842E (Siroy et al. 2015), ERBB2 R896H (Cancer Genome Atlas Research Network 2011), ERBB2 L869Q (Lee et al. 2006) and ERBB2 H878R (Trowe et al. 2008, Zehir et al. 2017) have not been experimentally tested, but they are predicted to be pathogenic (COSMIC database: Forbes et al. 2017) and they are annotated as candidates. ERBB2 T733I (Trowe et al. 2008), ERBB2 T798I (Trowe et al. 2008, Hanker et al. 2017) and ERBB2 T798M (Hanker et al. 2017) usually occur as secondary ERBB2 mutations and are responsible for treatment failure. On their own, ERBB2 T733I and ERBB2 T798I appear to be weakly transforming compared with the other ERBB2 KD mutants. As their signaling properties have been poorly studied, ERBB2 T733I, ERBB2 T798I and ERBB2 T798M are annotated as candidates.
The binding of ERBB2 KD mutants to ERBIN and the HSP90:CDC37 chaperone:co-chaperone complex has not been tested but is assumed to occur similarly to the wild type ERBB2.
Signaling by ERBB2 KD mutants has been organized into subpathways based on the current knowledge of biology of these mutants (heterodimerization, downstream signaling, drug interaction) and on the sequence similarity of their mutations.
References, PMID: 23843458, 16397024, 28274957, 25994018, 25148578, 18413839, 25853726, 26375550, 23220880, 26287187, 30314968, 27899578, 30301790, 29088767, 27284958, 21720365, 28481359, 25809292, 22046346

Steps, following the curated links (steps without a link are placed after those that make their inputs), 17 in all:

1. ERBB2 KD mutants heterodimerize
The following ERBB2 KD mutants were directly or indirectly shown to form heterodimers with EGFR:
ERBB2 L755P (Kancha et al. 2011 – indirect, higher catalytic activity in the presence of EGF stimulated EGFR);
ERBB2 L755S (Kancha et al. 2011, Bose et al. 2013 – indirect, higher kinase activity in the presence of EGFR);
ERBB2 I767M (Bose et al. 2013 – indirect, EGFR is phosphorylated in the presence of ERBB2 I767M);
ERBB2 D769H (Bose et al. 2013 – indirect, trans autophosphorylation in the presence of EGFR);
ERBB2 D769Y (Bose et al. 2013 – indirect, trans autophosphorylation in the presence of EGFR);
ERBB2 V777L (Kancha et al. 2011, Bose et al. 2013 – indirect, increased catalytic activity in the presence of EGF activated EGFR);
ERBB2 G778_P780dup (Bose et al. 2013, Suzawa et al. 2016, Ogoshi et al. 2019 – indirect, trans-autophosphorylates in the presence of EGFR);
ERBB2 T798M (Kancha et al. 2011, Rexer et al. 2013 – indirect, trans-autophosphorylation in the presence of EGF-stimulated EGFR);
ERBB2 V842I (Bose et al. 2013 – indirect, trans-autophosphorylation in the presence of EGFR);
ERBB2 T862A (Kancha et al. 2011 –indirect, increased catalytic activity in the presence of EGF activated EGFR);
ERBB2 H878Y (Kancha et al. 2011 – indirect, activated in the presence of EGF-stimulated EGFR);
ERBB2 R896C (Bose et al. 2013 – indirect, trans autophosphorylation in the presence of EGFR);
ERBB2 L755_T759del (Bose et al. 2013 – indirect, EGFR phosphorylated in the presence of the mutant);
ERBB2 Y772_A775dup (Wang et al. 2006 - direct)
The following ERBB2 KD mutants were directly or indirectly shown to form heterodimers with ERBB3:
ERBB2 L755P (Kancha et al. 2011 – indirect, higher catalytic activity in the presence of neuregulin stimulated ERBB3);
ERBB2 L755S (Croessmann et al. 2019 – direct, mutant forms heterodimers with ERBB3 at a higher rate than the wild type ERBB2; Kancha et al. 2011, Bose et al. 2013 – indirect, higher kinase activity in the presence of ERBB3);
ERBB2 I767M (Ng et al. 2015 – indirect, catalytic activity induced by neuregulin-1 (NRG1));
ERBB2 D769H (Collier al. 2013 – direct, 3-fold increase in catalytic activity upon heterodimerization);
ERBB2 D769Y (Collier al. 2013 – direct, 3-fold increase in catalytic activity upon heterodimerization);
ERBB2 G776S (Fan et al. 2008 – indirect, trans-autophosphorylation increased in the presence of the mutant);
ERBB2 V777L (Croessmann et al. 2019 – direct, mutant forms heterodimers with ERBB3 at a higher rate than the wild type ERBB2; Kancha et al. 2011, Bose et al. 2013 – indirect, increased catalytic activity in the presence of neuregulin-activated ERBB3);
ERBB2 T798M (Rexer et al. 2013 – direct, co-immunoprecipitates with ERBB3; Kancha et al. 2011, Rexer et al. 2013 – indirect, trans-autophosphorylation in the presence of neuregulin-stimulated ERBB3);
ERBB2 V842I (Bose et al. 2013 – indirect, trans-autophosphorylation in the presence of ERBB3);
ERBB2 T862A (Kancha et al. 2011 - indirect, increased catalytic activity in the presence of neuregulin-activated ERBB3);
ERBB2 L869R (Hanker et al. 2017 – direct, heterodimerization may be increased in the presence of ERBB3 E928G mutant);
ERBB2 H878Y (Kancha et al. 2011 – indirect, activated in the presence of neuregulin-stimulated ERBB3);
ERBB2 L755_T759del (Bose et al. 2013 – indirect, ERBB3 phosphorylated in the presence of the mutant);
ERBB2 Y772_A775dup (Wang et al. 2006 - direct)
Heterodimerizaton of ERBB2 KD mutants with ERBB4 has not been tested and ERBB4 is shown as a heterodimerization candidate.
Heterodimerization properties of the following ERBB2 KD mutants have not been tested and they are annotated as candidates based on their substituted residue being identical to the substituted residue of functionally studied mutants and based on computational prediction of the pathogenicity of the mutation in COSMIC database:
ERBB2 L755M
ERBB2 L755W
ERBB2 D769N
ERBB2 V777E
ERBB2 V777M
ERBB2 T733I
ERBB2 T798I
ERBB2 V842E
ERBB2 L869Q
ERBB2 H878R
ERBB2 R896H
ERBB2 G776C
ERBB2 G776L
ERBB2 G776V
Equation: ERBB2 KD mutants:ERBIN:HSP90:CDC37 [plasma membrane] + Ligand-Activated (EGFR,ERBB3,ERBB4) [plasma membrane] => HSP90 [cytosol] + Heterodimers of ERBB2 KD mutants [plasma membrane] + CDC37 homodimer [cytosol] + ERBIN [plasma membrane]
Where:
  ERBB2 KD mutants:ERBIN:HSP90:CDC37 = complex of HSP90, ERBB2 KD mutants, CDC37 homodimer, ERBIN
  HSP90 = complex of 2 HSP90AA1(2-732)
  ERBB2 KD mutants = any of ERBB2 L755P, ERBB2 L755S, ERBB2 L755_T759del, ERBB2 I767M, ERBB2 D769H, ERBB2 D769Y, ERBB2 G776S, ERBB2 V777L, ERBB2 G778_P780dup, ERBB2 T798M, ERBB2 V842I, ERBB2 T862A, ERBB2 L869R, ERBB2 H878Y, ERBB2 R896C, ERBB2 Y772_A775dup, ERBB2 L755M, ERBB2 L755W, ERBB2 D769N, ERBB2 V777E, ERBB2 V777M, ERBB2 T733I, ERBB2 T798I, ERBB2 V842E, ERBB2 L869Q, ERBB2 H878R, ERBB2 R896H, ERBB2 G776C, ERBB2 G776L, ERBB2 G776V
  ERBB2 L755_T759del: with Deletion of residues 755 to 759
  ERBB2 G778_P780dup: with Insertion of residues 778 to 780 at 781 from UniProt:P04626 ERBB2
  ERBB2 Y772_A775dup: with Insertion of residues 772 to 775 at 776 from UniProt:P04626 ERBB2
  CDC37 homodimer = complex of 2 CDC37
  Ligand-Activated (EGFR,ERBB3,ERBB4) = any of Ligand-Activated EGFR,ERBB3,(ERBB4), Ligand-Activated EGFR,(ERBB3,ERBB4), Ligand-Activated ERBB3,(EGFR,ERBB4)
  Ligand-Activated EGFR,ERBB3,(ERBB4) = any of EGF:EGFR, NRG1/2:ERBB3, NRGs/EGF-like ligands:ERBB4cyt1, NRGs/EGF-like ligands:ERBB4jmAcyt2
  EGF:EGFR = complex of EGFR, EGF
  NRG1/2:ERBB3 = complex of ERBB3-1, NRG1/2
  NRG1/2 = any of NRG2, NRG1
  NRG1 = any of NRG1, NRG1-10
  NRGs/EGF-like ligands:ERBB4cyt1 = complex of HER4 CYT-1 isoforms, NRGs/EGF-like ligands
  HER4 CYT-1 isoforms = any of ERBB4-1, ERBB4-2
  NRGs/EGF-like ligands = any of EGF-like growth factors, NRG1/2/3/4
  EGF-like growth factors = any of BTC(32-111), EREG(63-108), HBEGF(63-148)
  NRG1/2/3/4 = any of NRG1, NRG4, NRG2, NRG3
  NRGs/EGF-like ligands:ERBB4jmAcyt2 = complex of ERBB4-3, NRGs/EGF-like ligands
  Ligand-Activated EGFR,(ERBB3,ERBB4) = any of EGF:EGFR, NRG1/2:ERBB3, NRGs/EGF-like ligands:ERBB4cyt1, NRGs/EGF-like ligands:ERBB4jmAcyt2
  Ligand-Activated ERBB3,(EGFR,ERBB4) = any of NRG1/2:ERBB3, EGF:EGFR, NRGs/EGF-like ligands:ERBB4cyt1, NRGs/EGF-like ligands:ERBB4jmAcyt2
  Heterodimers of ERBB2 KD mutants = any of ERBB2 KD mutants:Ligand-Activated EGFR,ERBB3,(ERBB4), ERBB2 KD mutants:Ligand-Activated EGFR,(ERBB3,ERBB4), ERBB2 KD mutants:Ligand-Activated ERBB3,(EGFR,ERBB4)
  ERBB2 KD mutants:Ligand-Activated EGFR,ERBB3,(ERBB4) = complex of Ligand-Activated EGFR,ERBB3,(ERBB4), ERBB2 KD mutants (EGFR,ERBB3)
  ERBB2 KD mutants (EGFR,ERBB3) = any of ERBB2 L755P, ERBB2 L755S, ERBB2 L755_T759del, ERBB2 I767M, ERBB2 D769H, ERBB2 D769Y, ERBB2 V777L, ERBB2 T798M, ERBB2 V842I, ERBB2 T862A, ERBB2 H878Y, ERBB2 Y772_A775dup, ERBB2 L755M, ERBB2 L755W, ERBB2 D769N, ERBB2 V777E, ERBB2 V777M, ERBB2 T733I, ERBB2 T798I, ERBB2 V842E, ERBB2 H878R
  ERBB2 KD mutants:Ligand-Activated EGFR,(ERBB3,ERBB4) = complex of Ligand-Activated EGFR,(ERBB3,ERBB4), ERBB2 KD mutants (EGFR)
  ERBB2 KD mutants (EGFR) = any of ERBB2 G778_P780dup, ERBB2 R896C, ERBB2 R896H
  ERBB2 KD mutants:Ligand-Activated ERBB3,(EGFR,ERBB4) = complex of Ligand-Activated ERBB3,(EGFR,ERBB4), ERBB2 KD mutants (ERBB3)
  ERBB2 KD mutants (ERBB3) = any of ERBB2 G776S, ERBB2 L869R, ERBB2 L869Q, ERBB2 G776C, ERBB2 G776L, ERBB2 G776V
References, PMID: 23220880, 16843263, 23843458, 18039657, 30314968, 30854046, 26545934, 28274957, 23948973, 22046346
Followed by: step 2

2. ERBB2 KD mutants trans-autophosphorylate
The following ERBB2 KD mutants were shown to undergo trans-autophosphorylation in the presence of EGFR:
ERBB2 L755P (Bose et al. 2013);
ERBB2 L755S (Kancha et al. 2011, Bose et al. 2013);
ERBB2 I767M (Bose et al. 2013);
ERBB2 D769H (Bose et al. 2013);
ERBB2 D769Y (Bose et al. 2013);
ERBB2 V777L (Kancha et al. 2011, Bose et al. 2013);
ERBB2 G778_P780dup (Bose et al. 2013, Suzawa et al. 2016, Ogoshi et al. 2019);
ERBB2 T798M (Kancha et al. 2011, Rexer et al. 2013)
ERBB2 V842I (Bose et al. 2013);
ERBB2 T862A (Kancha et al. 2011);
ERBB2 H878Y (Kancha et al. 2011, Hu, Hu et al. 2015, Hu, Wan et al. 2015);
ERBB2 R896C (Bose et al. 2013);ERBB2 Y772_A775dup (Wang et al. 2006)
The following ERBB2 KD mutants were shown to undergo trans-autophosphorylation in the presence of ERBB3:
ERBB2 L755P (Bose et al. 2013);
ERBB2 L755S (Kancha et al. 2011, Bose et al. 2013);
ERBB2 I767M (Ng et al. 2015 – indirect, in response to neuregulin-1 (NRG1) treatment);
ERBB2 D769H (Bose et al. 2013, Collier et al. 2013);
ERBB2 D769Y (Bose et al. 2013, Collier et al. 2013);
ERBB2 V777L (Kancha et al. 2011, Bose et al. 2013);
ERBB2 T798M (Kancha et al. 2011, Rexer et al. 2013);
ERBB2 V842I (Bose et al. 2013);
ERBB2 T862A (Kancha et al. 2011);
ERBB2 L869R (Hanker et al. 2017);
ERBB2 H878Y (Kancha et al. 2011, Hu, Hu et al. 2015, Hu, Wan et al. 2015);
ERBB2 G776S (Fan et al. 2008);
ERBB2 Y772_A775dup (Wang et al. 2006)
In the majority of studies, trans-autophosphorylation of specific tyrosine residues of ERBB2 KD mutants and its heterodimerization partners, EGFR and ERBB3 (and ERBB4), has not been examined, and they are assumed to be identical to tyrosine residues that undergo trans-autophosphorylation in the wild type ERBB2 heterodimers. ERBB2 H878Y is also phosphorylated on the substitution tyrosine Y878 (Hu, Wan et al. 2015). EGFR and ERBB3 undergo trans-autophosphorylation in the presence of ERBB2 L755_T759del mutant, while ERBB2 L755_T759del remains unphosphorylated (Bose et al. 2013).
Phosphorylation at tyrosine Y1221 was demonstrated for the following ERBB2 KD mutants:
ERBB2 L755S (Trowe et al. 2008);
ERBB2 T798I (Hanker et al. 2017);
ERBB2 L869R (Hanker et al. 2017);
Phosphorylation at tyrosine Y1222 was demonstrated for the following ERBB2 KD mutants:
ERBB2 L755S (Trowe et al. 2008);
ERBB2 T798I (Hanker et al. 2017);
ERBB2 L869R (Hanker et al. 2017);
Phosphorylation at tyrosine Y1248 was demonstrated for the following ERBB2 KD mutants:
ERBB2 L755S (Croessmann et al. 2019);
ERBB2 V777L (Croessmann et al. 2019);
ERBB2 T798M (Rexer et al. 2013);
ERBB2 T798I (Hanker et al. 2017);
ERBB2 L869R (Hanker et al. 2017);
ERBB2 Y772_A775dup (Wang et al. 2006);
Phosphorylation of EGFR at tyrosine Y1068 was demonstrated in the presence of the following ERBB2 KD mutants:
ERBB2 T798M (Rexer et al. 2013);
ERBB2 Y772_A775dup (Wang et al. 2006)
Phosphorylation of ERBB3 at tyrosine Y1197 was demonstrated in the presence of the following ERBB2 KD mutants:
ERBB2 L755S (Croessmann et al. 2019);
ERBB2 V777L (Croessmann et al. 2019);
ERBB2 T798M (Rexer et al. 2013);
ERBB2 L869R (Hanker et al. 2017);
Phosphorylation of ERBB3 at tyrosine Y1289 was demonstrated in the presence of the following ERBB2 KD mutants:
ERBB2 Y772_A775dup (Wang et al. 2006, Minami et al. 2007);
Trans-autophosphorylation of the following ERBB2 KD mutants has not been studied and they are annotated as candidates:
ERBB2 L755M
ERBB2 L755W
ERBB2 D769N
ERBB2 V777M
ERBB2 V777E
ERBB2 T733I
ERBB2 V842E
ERBB2 L869Q
ERBB2 H878R
ERBB2 R896H
ERBB2 G776C
ERBB2 G776L
ERBB2 G776V
Equation: Heterodimers of ERBB2 KD mutants [plasma membrane] + 43 ATP [cytosol] => 43 ADP [cytosol] + Phosphorylated heterodimers of ERBB2 KD mutants [plasma membrane]
Catalysed by: Heterodimers of ERBB2 KD mutants [plasma membrane], protein tyrosine kinase activity (EC 2.7.10.2)
Inhibitors (-): ERBB2 KD mutants:TKIs:ERBIN:HSP90:CDC37 [plasma membrane] (active unit: TKIs (ERBB2)) | ERBB2 KD mutants (trastuzumab sensitive):trastuzumab:ERBIN:HSP90:CDC37 [plasma membrane] (active unit: Tykerb, D5v8 (5082))
Where:
  Phosphorylated heterodimers of ERBB2 KD mutants = any of p-6Y-ERBB2 KD mutants:Ligand-Activated p-EGFR,(p-ERBB3,p-ERBB4), p-6Y-ERBB2 KD mutants:Ligand-Activated p-EGFR,p-ERBB3,(p-ERBB4), p-6Y-ERBB2 KD mutants:Ligand-Activated p-ERBB3,(p-EGFR,p-ERBB4)
  p-6Y-ERBB2 KD mutants:Ligand-Activated p-EGFR,(p-ERBB3,p-ERBB4) = complex of p-6Y-ERBB2 KD mutants (EGFR), Ligand-Activated p-EGFR,(p-ERBB3,p-ERBB4)
  p-6Y-ERBB2 KD mutants (EGFR) = any of p-6Y-ERBB2 R896C, p-6Y-ERBB2 G778_P780dup, p-6Y-ERBB2 R896H
  p-6Y-ERBB2 R896C: with O4'-phospho-L-tyrosine at 1023, O4'-phospho-L-tyrosine at 1139, O4'-phospho-L-tyrosine at 1196, O4'-phospho-L-tyrosine at 1221, O4'-phospho-L-tyrosine at 1222, O4'-phospho-L-tyrosine at 1248
  p-6Y-ERBB2 G778_P780dup: with Insertion of residues 778 to 780 at 781 from UniProt:P04626 ERBB2, O4'-phospho-L-tyrosine at 1023, O4'-phospho-L-tyrosine at 1139, O4'-phospho-L-tyrosine at 1196, O4'-phospho-L-tyrosine at 1221, O4'-phospho-L-tyrosine at 1222, O4'-phospho-L-tyrosine at 1248
  p-6Y-ERBB2 R896H: with O4'-phospho-L-tyrosine at 1023, O4'-phospho-L-tyrosine at 1139, O4'-phospho-L-tyrosine at 1196, O4'-phospho-L-tyrosine at 1221, O4'-phospho-L-tyrosine at 1222, O4'-phospho-L-tyrosine at 1248
  Ligand-Activated p-EGFR,(p-ERBB3,p-ERBB4) = any of EGF:p-6Y-EGFR, NRG1/2:p-10Y-ERBB3, NRGs/EGF-like ligands:p-ERBB4cyt1, NRGs/EGF-like ligands:p-ERBB4cyt2
  EGF:p-6Y-EGFR = complex of p-6Y-EGFR, EGF
  p-6Y-EGFR: with O4'-phospho-L-tyrosine at 1016, O4'-phospho-L-tyrosine at 1069, O4'-phospho-L-tyrosine at 1092, O4'-phospho-L-tyrosine at 1110, O4'-phospho-L-tyrosine at 1172, O4'-phospho-L-tyrosine at 1197
  NRG1/2:p-10Y-ERBB3 = complex of NRG1/2, p-ERBB3
  p-ERBB3: with O4'-phospho-L-tyrosine at 1328, O4'-phospho-L-tyrosine at 1054, O4'-phospho-L-tyrosine at 1197, O4'-phospho-L-tyrosine at 1199, O4'-phospho-L-tyrosine at 1222, O4'-phospho-L-tyrosine at 1224, O4'-phospho-L-tyrosine at 1260, O4'-phospho-L-tyrosine at 1262, O4'-phospho-L-tyrosine at 1276, O4'-phospho-L-tyrosine at 1289
  NRGs/EGF-like ligands:p-ERBB4cyt1 = complex of p-ERBB4cyt1, NRGs/EGF-like ligands
  p-ERBB4cyt1 = any of p-ERBB4 JM-A CYT-1, p-ERBB4 JM-B CYT-1
  p-ERBB4 JM-A CYT-1: with O4'-phospho-L-tyrosine at 1056, O4'-phospho-L-tyrosine at 1188, O4'-phospho-L-tyrosine at 1242
  p-ERBB4 JM-B CYT-1: with O4'-phospho-L-tyrosine at 1046, O4'-phospho-L-tyrosine at 1178, O4'-phospho-L-tyrosine at 1232
  NRGs/EGF-like ligands:p-ERBB4cyt2 = complex of p-Y1172,Y1226-ERBB4 JM-A CYT-2 isoform, NRGs/EGF-like ligands
  p-Y1172,Y1226-ERBB4 JM-A CYT-2 isoform: with O4'-phospho-L-tyrosine at 1172, O4'-phospho-L-tyrosine at 1226
  p-6Y-ERBB2 KD mutants:Ligand-Activated p-EGFR,p-ERBB3,(p-ERBB4) = complex of p-6Y-ERBB2 KD mutants (EGFR,ERBB3), Ligand-Activated p-EGFR,p-ERBB3,(p-ERBB4)
  p-6Y-ERBB2 KD mutants (EGFR,ERBB3) = any of p-6Y-ERBB2 L755P, p-6Y-ERBB2 L755S, ERBB2 L755_T759del, p-6Y-ERBB2 I767M, p-6Y-ERBB2 D769H, p-6Y-ERBB2 D769Y, p-6Y-ERBB2 V777L, p-6Y-ERBB2 T798M, p-6Y-ERBB2 V842I, p-6Y-ERBB2 T862A, p-6Y-ERBB2 H878Y, p-6Y-ERBB2 Y772_A775dup, p-6Y-ERBB2 L755M, p-6Y-ERBB2 L755W, p-6Y-ERBB2 D769N, p-6Y-ERBB2 V777E, p-6Y-ERBB2 V777M, p-6Y-ERBB2 T733I, p-6Y-ERBB2 T798I, p-6Y-ERBB2 V842E, p-6Y-ERBB2 H878R
  p-6Y-ERBB2 L755P: with O4'-phospho-L-tyrosine at 1023, O4'-phospho-L-tyrosine at 1139, O4'-phospho-L-tyrosine at 1196, O4'-phospho-L-tyrosine at 1221, O4'-phospho-L-tyrosine at 1222, O4'-phospho-L-tyrosine at 1248
  p-6Y-ERBB2 L755S: with O4'-phospho-L-tyrosine at 1023, O4'-phospho-L-tyrosine at 1139, O4'-phospho-L-tyrosine at 1196, O4'-phospho-L-tyrosine at 1221, O4'-phospho-L-tyrosine at 1222, O4'-phospho-L-tyrosine at 1248
  p-6Y-ERBB2 I767M: with O4'-phospho-L-tyrosine at 1023, O4'-phospho-L-tyrosine at 1139, O4'-phospho-L-tyrosine at 1196, O4'-phospho-L-tyrosine at 1221, O4'-phospho-L-tyrosine at 1222, O4'-phospho-L-tyrosine at 1248
  p-6Y-ERBB2 D769H: with O4'-phospho-L-tyrosine at 1023, O4'-phospho-L-tyrosine at 1139, O4'-phospho-L-tyrosine at 1196, O4'-phospho-L-tyrosine at 1221, O4'-phospho-L-tyrosine at 1222, O4'-phospho-L-tyrosine at 1248
  p-6Y-ERBB2 D769Y: with O4'-phospho-L-tyrosine at 1023, O4'-phospho-L-tyrosine at 1139, O4'-phospho-L-tyrosine at 1196, O4'-phospho-L-tyrosine at 1221, O4'-phospho-L-tyrosine at 1222, O4'-phospho-L-tyrosine at 1248
  p-6Y-ERBB2 V777L: with O4'-phospho-L-tyrosine at 1023, O4'-phospho-L-tyrosine at 1139, O4'-phospho-L-tyrosine at 1196, O4'-phospho-L-tyrosine at 1221, O4'-phospho-L-tyrosine at 1222, O4'-phospho-L-tyrosine at 1248
  p-6Y-ERBB2 T798M: with O4'-phospho-L-tyrosine at 1023, O4'-phospho-L-tyrosine at 1139, O4'-phospho-L-tyrosine at 1196, O4'-phospho-L-tyrosine at 1221, O4'-phospho-L-tyrosine at 1222, O4'-phospho-L-tyrosine at 1248
  p-6Y-ERBB2 V842I: with O4'-phospho-L-tyrosine at 1023, O4'-phospho-L-tyrosine at 1139, O4'-phospho-L-tyrosine at 1196, O4'-phospho-L-tyrosine at 1221, O4'-phospho-L-tyrosine at 1222, O4'-phospho-L-tyrosine at 1248
  p-6Y-ERBB2 T862A: with O4'-phospho-L-tyrosine at 1023, O4'-phospho-L-tyrosine at 1139, O4'-phospho-L-tyrosine at 1196, O4'-phospho-L-tyrosine at 1221, O4'-phospho-L-tyrosine at 1222, O4'-phospho-L-tyrosine at 1248
  p-6Y-ERBB2 H878Y: with O4'-phospho-L-tyrosine at 1023, O4'-phospho-L-tyrosine at 1139, O4'-phospho-L-tyrosine at 1196, O4'-phospho-L-tyrosine at 1221, O4'-phospho-L-tyrosine at 1222, O4'-phospho-L-tyrosine at 1248, O4'-phospho-L-tyrosine at 878
  p-6Y-ERBB2 Y772_A775dup: with Insertion of residues 772 to 775 at 776 from UniProt:P04626 ERBB2, O4'-phospho-L-tyrosine at 1023, O4'-phospho-L-tyrosine at 1139, O4'-phospho-L-tyrosine at 1196, O4'-phospho-L-tyrosine at 1221, O4'-phospho-L-tyrosine at 1222, O4'-phospho-L-tyrosine at 1248
  p-6Y-ERBB2 L755M: with O4'-phospho-L-tyrosine at 1023, O4'-phospho-L-tyrosine at 1139, O4'-phospho-L-tyrosine at 1196, O4'-phospho-L-tyrosine at 1221, O4'-phospho-L-tyrosine at 1222, O4'-phospho-L-tyrosine at 1248
  p-6Y-ERBB2 L755W: with O4'-phospho-L-tyrosine at 1023, O4'-phospho-L-tyrosine at 1139, O4'-phospho-L-tyrosine at 1196, O4'-phospho-L-tyrosine at 1221, O4'-phospho-L-tyrosine at 1222, O4'-phospho-L-tyrosine at 1248
  p-6Y-ERBB2 D769N: with O4'-phospho-L-tyrosine at 1023, O4'-phospho-L-tyrosine at 1139, O4'-phospho-L-tyrosine at 1196, O4'-phospho-L-tyrosine at 1221, O4'-phospho-L-tyrosine at 1222, O4'-phospho-L-tyrosine at 1248
  p-6Y-ERBB2 V777E: with O4'-phospho-L-tyrosine at 1023, O4'-phospho-L-tyrosine at 1139, O4'-phospho-L-tyrosine at 1196, O4'-phospho-L-tyrosine at 1221, O4'-phospho-L-tyrosine at 1222, O4'-phospho-L-tyrosine at 1248
  p-6Y-ERBB2 V777M: with O4'-phospho-L-tyrosine at 1023, O4'-phospho-L-tyrosine at 1139, O4'-phospho-L-tyrosine at 1196, O4'-phospho-L-tyrosine at 1221, O4'-phospho-L-tyrosine at 1222, O4'-phospho-L-tyrosine at 1248
  p-6Y-ERBB2 T733I: with O4'-phospho-L-tyrosine at 1023, O4'-phospho-L-tyrosine at 1139, O4'-phospho-L-tyrosine at 1196, O4'-phospho-L-tyrosine at 1221, O4'-phospho-L-tyrosine at 1222, O4'-phospho-L-tyrosine at 1248
  p-6Y-ERBB2 T798I: with O4'-phospho-L-tyrosine at 1023, O4'-phospho-L-tyrosine at 1139, O4'-phospho-L-tyrosine at 1196, O4'-phospho-L-tyrosine at 1221, O4'-phospho-L-tyrosine at 1222, O4'-phospho-L-tyrosine at 1248
  p-6Y-ERBB2 V842E: with O4'-phospho-L-tyrosine at 1023, O4'-phospho-L-tyrosine at 1139, O4'-phospho-L-tyrosine at 1196, O4'-phospho-L-tyrosine at 1221, O4'-phospho-L-tyrosine at 1222, O4'-phospho-L-tyrosine at 1248
  p-6Y-ERBB2 H878R: with O4'-phospho-L-tyrosine at 1023, O4'-phospho-L-tyrosine at 1139, O4'-phospho-L-tyrosine at 1196, O4'-phospho-L-tyrosine at 1221, O4'-phospho-L-tyrosine at 1222, O4'-phospho-L-tyrosine at 1248
  Ligand-Activated p-EGFR,p-ERBB3,(p-ERBB4) = any of EGF:p-6Y-EGFR, NRG1/2:p-10Y-ERBB3, NRGs/EGF-like ligands:p-ERBB4cyt1, NRGs/EGF-like ligands:p-ERBB4cyt2
  p-6Y-ERBB2 KD mutants:Ligand-Activated p-ERBB3,(p-EGFR,p-ERBB4) = complex of p-Y-ERBB2 KD mutants (ERBB3), Ligand-Activated p-ERBB3,(p-EGFR,p-ERBB4)
  p-Y-ERBB2 KD mutants (ERBB3) = any of p-Y-ERBB2 G776S, p-Y-ERBB2 L869R, p-Y-ERBB2 L869Q, p-Y-ERBB2 G776C, p-Y-ERBB2 G776L, p-Y-ERBB2 G776V
  p-Y-ERBB2 G776S: with O4'-phospho-L-tyrosine
  p-Y-ERBB2 L869R: with O4'-phospho-L-tyrosine
  p-Y-ERBB2 L869Q: with O4'-phospho-L-tyrosine
  p-Y-ERBB2 G776C: with O4'-phospho-L-tyrosine
  p-Y-ERBB2 G776L: with O4'-phospho-L-tyrosine
  p-Y-ERBB2 G776V: with O4'-phospho-L-tyrosine
  Ligand-Activated p-ERBB3,(p-EGFR,p-ERBB4) = any of NRG1/2:p-10Y-ERBB3, EGF:p-6Y-EGFR, NRGs/EGF-like ligands:p-ERBB4cyt1, NRGs/EGF-like ligands:p-ERBB4cyt2
  ERBB2 KD mutants:TKIs:ERBIN:HSP90:CDC37 = complex of HSP90, CDC37 homodimer, ERBB2 KD mutants:TKIs, ERBIN
  ERBB2 KD mutants:TKIs = any of ERBB2 KD mutants:lapatinib, ERBB2 KD mutants:neratinib, ERBB2 KD mutants:osimertinib, ERBB2 KD mutants:afatinib, ERBB2 KD mutants:AZ5104, ERBB2 KD mutants:tesevatinib, ERBB2 H878Y:AEE788,CP-724714,Canertinib, ERBB2 KD mutants:sapitinib, ERBB2 L755_T759del:gefitinib
  ERBB2 KD mutants:lapatinib = complex of Tykerb, ERBB2 KD mutants (lapatinib)
  Tykerb = lapatinib [Guide to Pharmacology:5692]
  ERBB2 KD mutants (lapatinib) = any of ERBB2 D769H, ERBB2 V777L, ERBB2 V777M, ERBB2 H878Y, ERBB2 L755M, ERBB2 T862A
  ERBB2 KD mutants:neratinib = complex of HKI-272, ERBB2 KD mutants (neratinib)
  HKI-272 = neratinib [Guide to Pharmacology:5686]
  ERBB2 KD mutants (neratinib) = any of ERBB2 L755M, ERBB2 I767M, ERBB2 D769H, ERBB2 D769Y, ERBB2 V777L, ERBB2 V777M, ERBB2 G778_P780dup, ERBB2 V842I, ERBB2 T862A, ERBB2 L869R, ERBB2 H878Y, ERBB2 R896C, ERBB2 L755_T759del, ERBB2 L755P, ERBB2 L755S
  ERBB2 KD mutants:osimertinib = complex of ERBB2 KD mutants (osimertinib), Osimertinib
  ERBB2 KD mutants (osimertinib) = any of ERBB2 L755M, ERBB2 L755P, ERBB2 L755S, ERBB2 I767M, ERBB2 D769H, ERBB2 D769Y, ERBB2 V777L, ERBB2 V777M, ERBB2 V842I, ERBB2 T862A, ERBB2 H878Y, ERBB2 R896C, ERBB2 G778_P780dup
  Osimertinib = osimertinib [Guide to Pharmacology:7719]
  ERBB2 KD mutants:afatinib = complex of ERBB2 KD mutants (afatinib), Afatinib
  ERBB2 KD mutants (afatinib) = any of ERBB2 L755M, ERBB2 D769H, ERBB2 D769Y, ERBB2 V777L, ERBB2 V777M, ERBB2 G778_P780dup, ERBB2 T798I, ERBB2 V842I, ERBB2 T862A, ERBB2 L869R, ERBB2 H878Y, ERBB2 R896C, ERBB2 L755P, ERBB2 L755S
  Afatinib = afatinib [Guide to Pharmacology:5667]
  ERBB2 KD mutants:AZ5104 = complex of ERBB2 KD mutants (AZ5104), AZ5104
  ERBB2 KD mutants (AZ5104) = any of ERBB2 T798I, ERBB2 L869R, ERBB2 T798M
  AZ5104 = AZ5104 [Guide to Pharmacology:11580]
  ERBB2 KD mutants:tesevatinib = complex of XL647, ERBB2 KD mutants (tesevatinib)
  XL647 = tesevatinib [Guide to Pharmacology:7944]
  ERBB2 KD mutants (tesevatinib) = any of ERBB2 L755S, ERBB2 T798I
  ERBB2 H878Y:AEE788,CP-724714,Canertinib = complex of AEE788,CP-724714,Canertinib, ERBB2 H878Y
  AEE788,CP-724714,Canertinib = any of AEE788, CP-724714, CI-1033
  AEE788 = AEE788 [Guide to Pharmacology:7643]
  CP-724714 = CP-724714 [Guide to Pharmacology:7883]
  CI-1033 = canertinib [Guide to Pharmacology:5675]
  ERBB2 KD mutants:sapitinib = complex of ERBB2 KD mutants (sapitinib), Sapitinib
  ERBB2 KD mutants (sapitinib) = any of ERBB2 D769H, ERBB2 D769Y, ERBB2 V777L, ERBB2 G778_P780dup, ERBB2 L755M, ERBB2 L755P, ERBB2 L755S, ERBB2 I767M, ERBB2 V777M, ERBB2 V842I, ERBB2 H878Y, ERBB2 R896C
  Sapitinib = sapitinib [Guide to Pharmacology:7717]
  ERBB2 L755_T759del:gefitinib = complex of ERBB2 L755_T759del, Iressa
  Iressa = gefitinib [Guide to Pharmacology:4941]
  ERBB2 KD mutants (trastuzumab sensitive):trastuzumab:ERBIN:HSP90:CDC37 = complex of HSP90, ERBB2 KD mutants (trastuzumab sensitive):trastuzumab, CDC37 homodimer, ERBIN
  ERBB2 KD mutants (trastuzumab sensitive):trastuzumab = complex of ERBB2 KD mutants (trastuzumab), D5v8 (5082)
  ERBB2 KD mutants (trastuzumab) = any of ERBB2 L755M, ERBB2 D769H, ERBB2 V777M, ERBB2 H878Y
References, PMID: 23843458, 17311002, 30854046, 28274957, 25994018, 25853726, 18413839, 26375550, 23220880, 16843263, 18039657, 30314968, 26545934, 23948973, 22046346
Followed by: step 12, step 3, step 14, step 8

3. Phosphorylated heterodimers of ERBB2 KD mutants and ERBB3 bind PI3K
Many ERBB3-binding ERBB2 KD mutants were shown to activate PI3K/AKT signaling, as evidenced by activating phosphorylation of AKT in the presence of these ERBB2 KD mutants. Phosphorylated heterodimers of the following ERBB2 KD mutants with ERBB3 are assumed to, like the wild type ERBB2:ERBB3 heterodimer, bind to the PI3K complex:
ERBB2 L755S (Kancha et al. 2011, Cocco et al. 2018, Croessmann et al. 2019);
ERBB2 L755P (Kancha et al. 2011);
ERBB2 I767M (Ng et al. 2015);
ERBB2 V777L (Kancha et al. 2011);
ERBB2 T798I (Hanker et al. 2017);
ERBB2 T798M (Kancha et al. 2011, Rexer et al. 2013);
ERBB2 T862A (Kancha et al. 2011);
ERBB2 L869R (Hanker et al. 2017);
ERBB2 H878Y (Kancha et al. 2011, Hu, Hu et al. 2015, Hu, Wan et al. 2015);
ERBB2 Y772_A775dup (Wang et al. 2006);
Activation of PI3K/AKT signaling downstream of the following ERBB2 KD cancer mutants has not been studied and they are annotated as candidates:
ERBB2 L755M
ERBB2 L755W
ERBB2 V777M
ERBB2 V777E
ERBB2 T733I
ERBB2 L869Q
ERBB2 H878R
Equation: p-ERBB2 KD mutants:NRG1/NRG2:p-10Y-ERBB3 [plasma membrane] + PIK3CA:PIK3R1 [cytosol] => p-ERBB2 KD mutants:NRG1/NRG2:p-10Y-ERBB3:PI3K [plasma membrane]
Where:
  p-ERBB2 KD mutants:NRG1/NRG2:p-10Y-ERBB3 = complex of NRG1/2:p-10Y-ERBB3, p-Y-ERBB2 KD mutants (ERBB3,PI3K)
  p-Y-ERBB2 KD mutants (ERBB3,PI3K) = any of p-Y-ERBB2 L755P, p-Y-ERBB2 L755S, p-Y-ERBB2 I767M, p-Y-ERBB2 V777L, p-Y-ERBB2 T798I, p-Y-ERBB2 T798M, p-Y-ERBB2 T862A, p-Y-ERBB2 L869R, p-Y-ERBB2 H878Y, p-Y-ERBB2 Y772_A775dup, p-Y-ERBB2 L755M, p-Y-ERBB2 L755W, p-Y-ERBB2 V777M, p-Y-ERBB2 V777E, p-Y-ERBB2 T733I, p-Y-ERBB2 L869Q, p-Y-ERBB2 H878R
  p-Y-ERBB2 L755P: with O4'-phospho-L-tyrosine
  p-Y-ERBB2 L755S: with O4'-phospho-L-tyrosine
  p-Y-ERBB2 I767M: with O4'-phospho-L-tyrosine
  p-Y-ERBB2 V777L: with O4'-phospho-L-tyrosine
  p-Y-ERBB2 T798I: with O4'-phospho-L-tyrosine
  p-Y-ERBB2 T798M: with O4'-phospho-L-tyrosine
  p-Y-ERBB2 T862A: with O4'-phospho-L-tyrosine
  p-Y-ERBB2 H878Y: with O4'-phospho-L-tyrosine
  p-Y-ERBB2 Y772_A775dup: with Insertion of residues 772 to 775 at 776 from UniProt:P04626 ERBB2, O4'-phospho-L-tyrosine
  p-Y-ERBB2 L755M: with O4'-phospho-L-tyrosine
  p-Y-ERBB2 L755W: with O4'-phospho-L-tyrosine
  p-Y-ERBB2 V777M: with O4'-phospho-L-tyrosine
  p-Y-ERBB2 V777E: with O4'-phospho-L-tyrosine
  p-Y-ERBB2 T733I: with O4'-phospho-L-tyrosine
  p-Y-ERBB2 H878R: with O4'-phospho-L-tyrosine
  PIK3CA:PIK3R1 = complex of PIK3CA, PIK3R1
  p-ERBB2 KD mutants:NRG1/NRG2:p-10Y-ERBB3:PI3K = complex of p-ERBB2 KD mutants:NRG1/NRG2:p-10Y-ERBB3, PIK3CA:PIK3R1
References, PMID: 16843263, 30314968, 30301790, 28274957, 25994018, 23948973, 25853726, 26375550, 22046346
Followed by: step 4

4. PI3K bound to phosphorylated heterodimers of ERBB2 KD mutants and ERBB3 converts PIP2 to PIP3
For the ERBB3-binding ERBB2 KD mutants that were shown to activate PI3K/AKT signaling (evidenced by activating phosphorylation of AKT), it is assumed that, like the wild type ERBB2:ERBB3 heterodimer, the heterodimers of these ERBB2 KD mutants with ERBB3 bind to the PI3K complex, leading to conversion of PIP2 to PIP3.
Phosphorylated heterodimers of the following ERBB2 KD mutants with ERBB3 are assumed to, like the wild type ERBB2:ERBB3 heterodimer, recruit and activate the PI3K complex, resulting in conversion of PIP2 to PIP3:
ERBB2 L755S (Kancha et al. 2011, Cocco et al. 2018, Croessmann et al. 2019);
ERBB2 L755P (Kancha et al. 2011);
ERBB2 I767M (Ng et al. 2015);
ERBB2 V777L (Kancha et al. 2011);
ERBB2 T798I (Hanker et al. 2017);
ERBB2 T798M (Kancha et al. 2011, Rexer et al. 2013);
ERBB2 T862A (Kancha et al. 2011);
ERBB2 L869R (Hanker et al. 2017);
ERBB2 H878Y (Kancha et al. 2011, Hu, Hu et al. 2015, Hu, Wan et al. 2015);
ERBB2 Y772_A775dup (Wang et al. 2006)
Activation of PI3K/AKT signaling downstream of the following ERBB2 KD cancer mutants has not been studied and they are annotated as candidates:
ERBB2 L755M
ERBB2 L755W
ERBB2 V777M
ERBB2 V777E
ERBB2 T733I
ERBB2 L869Q
ERBB2 H878R
Equation: PIP2 [plasma membrane] + ATP [cytosol] => PIP3 [plasma membrane] + ADP [cytosol]
Catalysed by: p-ERBB2 KD mutants:NRG1/NRG2:p-10Y-ERBB3:PI3K [plasma membrane], 1-phosphatidylinositol-4,5-bisphosphate 3-kinase activity (active unit: PIK3CA:PIK3R1) (EC 2.7.1.153)
Where:
  PIP2 = 1-phosphatidyl-1D-myo-inositol 4,5-bisphosphate(5-)
  PIP3 = 1-phosphatidyl-1D-myo-inositol 3,4,5-trisphosphate(7-)
References, PMID: 16843263, 30314968, 30301790, 28274957, 25994018, 23948973, 25853726, 26375550, 22046346
Followed by: step 5

5. Phosphorylated heterodimers of ERBB2 KD mutants and EGFR bind GRB2:GAB1
Many EGFR-binding ERBB2 KD mutants were shown to activate PI3K/AKT signaling, as evidenced by activating phosphorylation of AKT in the presence of these ERBB2 KD mutants. Phosphorylated heterodimers of the following ERBB2 KD mutants with EGFR are assumed to, like the wild type ERBB2:EGFR heterodimer, bind to the GRB2:GAB1 complex:
ERBB2 L755S (Kancha et al. 2011, Cocco et al. 2018, Croessmann et al. 2019);
ERBB2 L755P (Kancha et al. 2011);
ERBB2 I767M (Ng et al. 2015; heterodimerization with EGFR indirectly shown by Bose et al. 2013);
ERBB2 V777L (Kancha et al. 2011);
ERBB2 G778_P780dup (Suzawa et al. 2016);
ERBB2 T798M (Kancha et al. 2011, Rexer et al. 2013);
ERBB2 T798I (Hanker et al. 2017);
ERBB2 T862A (Kancha et al. 2011);
ERBB2 H878Y (Kancha et al. 2011, Hu, Hu et al. 2015, Hu, Wan et al. 2015);
ERBB2 Y772_A775dup (Wang et al. 2006);
Activation of PI3K/AKT signaling downstream of the following ERBB2 KD cancer mutants has not been studied and they are annotated as candidates:
ERBB2 L755M
ERBB2 L755W
ERBB2 V777M
ERBB2 V777E
ERBB2 T733I
ERBB2 H878R
Equation: GRB2:GAB1 [cytosol] + p-6Y-ERBB2 KD mutants:EGF:p-6Y-EGFR [plasma membrane] => p-6Y-ERBB2 KD mutants:EGF:p-6Y-EGFR:GRB2:GAB1 [plasma membrane]
Where:
  GRB2:GAB1 = complex of GAB1, GRB2-1
  p-6Y-ERBB2 KD mutants:EGF:p-6Y-EGFR = complex of EGF:p-6Y-EGFR, p-6Y-ERBB2 KD mutants (EGFR,PI3K)
  p-6Y-ERBB2 KD mutants (EGFR,PI3K) = any of p-6Y-ERBB2 L755P, p-6Y-ERBB2 L755S, p-6Y-ERBB2 I767M, p-6Y-ERBB2 V777L, p-6Y-ERBB2 G778_P780dup, p-6Y-ERBB2 T798I, p-6Y-ERBB2 T798M, p-6Y-ERBB2 T862A, p-6Y-ERBB2 H878Y, p-6Y-ERBB2 Y772_A775dup, p-6Y-ERBB2 T733I, p-6Y-ERBB2 L755M, p-6Y-ERBB2 L755W, p-6Y-ERBB2 V777E, p-6Y-ERBB2 V777M, p-6Y-ERBB2 H878R
  p-6Y-ERBB2 KD mutants:EGF:p-6Y-EGFR:GRB2:GAB1 = complex of GRB2:GAB1, p-6Y-ERBB2 KD mutants:EGF:p-6Y-EGFR
References, PMID: 16843263, 23220880, 30314968, 30301790, 26545934, 28274957, 25994018, 23948973, 25853726, 26375550, 22046346
Followed by: step 6

6. Phosphorylated heterodimers of ERBB2 KD mutants and EGFR, in complex with GRB2:GAB1, bind PI3K
For the following EGFR-binding ERBB2 KD mutants that activate PI3K/AKT signaling, it is assumed that, like the wild type ERBB2:EGFR heterodimer, binding to the GRB2:GAB1 adaptor complex leads to recruitment of the PI3K complex:
ERBB2 L755S (Kancha et al. 2011, Cocco et al. 2018, Croessmann et al. 2019);
ERBB2 L755P (Kancha et al. 2011);
ERBB2 I767M (Ng et al. 2015; heterodimerization with EGFR indirectly shown by Bose et al. 2013);
ERBB2 V777L (Kancha et al. 2011);
ERBB2 G778_P780dup (Suzawa et al. 2016);
ERBB2 T798M (Kancha et al. 2011, Rexer et al. 2013);
ERBB2 T798I (Hanker et al. 2017);
ERBB2 T862A (Kancha et al. 2011);
ERBB2 H878Y (Kancha et al. 2011, Hu, Hu et al. 2015, Hu, Wan et al. 2015);
ERBB2 Y772_A775dup (Wang et al. 2006);
Activation of PI3K/AKT signaling downstream of the following ERBB2 KD cancer mutants has not been studied and they are annotated as candidates:
ERBB2 L755M
ERBB2 L755W
ERBB2 V777M
ERBB2 V777E
ERBB2 T733I
ERBB2 H878R
Equation: p-6Y-ERBB2 KD mutants:EGF:p-6Y-EGFR:GRB2:GAB1 [plasma membrane] + PIK3CA:PIK3R1 [cytosol] => p-6Y-ERBB2 KD mutants:EGF:p-6Y-EGFR:GRB2:GAB1:PI3K [plasma membrane]
Where:
  p-6Y-ERBB2 KD mutants:EGF:p-6Y-EGFR:GRB2:GAB1:PI3K = complex of p-6Y-ERBB2 KD mutants:EGF:p-6Y-EGFR:GRB2:GAB1, PIK3CA:PIK3R1
References, PMID: 16843263, 23220880, 30314968, 30301790, 26545934, 28274957, 25994018, 23948973, 25853726, 26375550, 22046346
Followed by: step 7

7. PI3K bound to phosphorylated heterodimers of ERBB2 KD mutants and EGFR converts PIP2 to PIP3
For the following EGFR-binding ERBB2 KD mutants that were shown to activate PI3K/AKT signaling, it is assumed that heterodimers of these mutants with EGFR, like the wild type ERBB2:EGFR heterodimer, bind to the PI3K complex through GRB2:GAB1, leading to conversion of PIP2 to PIP3:
ERBB2 L755S (Kancha et al. 2011, Cocco et al. 2018, Croessmann et al. 2019);
ERBB2 L755P (Kancha et al. 2011);
ERBB2 I767M (Ng et al. 2015; heterodimerization with EGFR indirectly shown by Bose et al. 2013);
ERBB2 V777L (Kancha et al. 2011);
ERBB2 G778_P780dup (Suzawa et al. 2016);
ERBB2 T798M (Kancha et al. 2011, Rexer et al. 2013);
ERBB2 T798I (Hanker et al. 2017);
ERBB2 T862A (Kancha et al. 2011);
ERBB2 H878Y (Kancha et al. 2011, Hu, Hu et al. 2015, Hu, Wan et al. 2015);
ERBB2 Y772_A775dup (Wang et al. 2006);
Activation of PI3K/AKT signaling downstream of the following ERBB2 KD cancer mutants has not been studied and they are annotated as candidates:
ERBB2 L755M
ERBB2 L755W
ERBB2 V777M
ERBB2 V777E
ERBB2 T733I
ERBB2 H878R
Equation: PIP2 [plasma membrane] + ATP [cytosol] => PIP3 [plasma membrane] + ADP [cytosol]
Catalysed by: p-6Y-ERBB2 KD mutants:EGF:p-6Y-EGFR:GRB2:GAB1:PI3K [plasma membrane], 1-phosphatidylinositol-4,5-bisphosphate 3-kinase activity (active unit: PIK3CA:PIK3R1) (EC 2.7.1.153)
References, PMID: 16843263, 23220880, 30314968, 30301790, 26545934, 28274957, 25994018, 23948973, 25853726, 26375550, 22046346

8. Phosphorylated heterodimers of ERBB2 KD mutants bind SHC1
Many ERBB2 KD mutants were shown to activate RAS/RAF/MAPK signaling, evidenced by activating phosphorylation of ERKs (MAPK1 and MAPK3). Based on downstream activation of RAS/RAF/MAPK cascade, it is assumed that phosphorylated heterodimers of the following ERBB2 KD mutants, like phosphorylated heterodimers of the wild type ERBB2, bind to SHC1:
ERBB2 L755P (Kancha et al. 2011);
ERBB2 L755S (Trowe et al. 2008, Kancha et al. 2011, Bose et al. 2013, Cocco et al. 2018);
ERBB2 I767M (Ng et al. 2015);
ERBB2 D769H (Bose et al. 2013);
ERBB2 V777L (Kancha et al. 2011, Bose et al. 2013);
ERBB2 G778_P780dup (Suzawa et al. 2016);
ERBB2 T798I (Hanker et al. 2017);
ERBB2 T798M (Kancha et al. 2011, Rexer et al. 2013);
ERBB2 V842I (Bose et al. 2013);
ERBB2 T862A (Kancha et al. 2011);
ERBB2 L869R (Hanker et al. 2017);
ERBB2 H878Y (Kancha et al. 2011, Hu, Hu et al. 2015, Hu, Wan et al. 2015);
ERBB2 R896C (Bose et al. 2013);
ERBB2 L755_T759del (Bose et al. 2013);
ERBB2 G776S (Fan et al. 2008);
ERBB2 Y772_A775dup (Wang et al. 2006);
Activation of RAS/RAF/MAPK signaling downstream of the following ERBB2 KD cancer mutants has not been studied and they are annotated as candidates:
ERBB2 L755M
ERBB2 L755W
ERBB2 D769Y
ERBB2 D769N
ERBB2 V777M
ERBB2 V777E
ERBB2 T733I
ERBB2 V842E
ERBB2 L869Q
ERBB2 H878R
ERBB2 R896H
ERBB2 G776C
ERBB2 G776L
ERBB2 G776V
Equation: Phosphorylated heterodimers of ERBB2 KD mutants [plasma membrane] + SHC1(1-583) [cytosol] => Phosphorylated heterodimers of ERBB2 KD mutants:SHC1 [plasma membrane]
Where:
  Phosphorylated heterodimers of ERBB2 KD mutants:SHC1 = complex of Phosphorylated heterodimers of ERBB2 KD mutants, SHC1(1-583)
References, PMID: 23220880, 16843263, 18039657, 30301790, 26545934, 28274957, 25994018, 18413839, 23948973, 25853726, 26375550, 22046346
Followed by: step 9

9. Phosphorylated heterodimers of ERBB2 KD mutants phosphorylate SHC1
For the following ERBB2 KD mutants that were shown to activate RAS/RAF/MAPK signaling, it is assumed that they, like phosphorylated heterodimers of the wild type ERBB2, bind to SHC1 and phosphorylate it:
ERBB2 L755P (Kancha et al. 2011);
ERBB2 L755S (Trowe et al. 2008, Kancha et al. 2011, Bose et al. 2013, Cocco et al. 2018);
ERBB2 I767M (Ng et al. 2015);
ERBB2 D769H (Bose et al. 2013);
ERBB2 V777L (Kancha et al. 2011, Bose et al. 2013);
ERBB2 G778_P780dup (Suzawa et al. 2016);
ERBB2 T798I (Hanker et al. 2017);
ERBB2 T798M (Kancha et al. 2011, Rexer et al. 2013);
ERBB2 V842I (Bose et al. 2013);
ERBB2 T862A (Kancha et al. 2011);
ERBB2 L869R (Hanker et al. 2017);
ERBB2 H878Y (Kancha et al. 2011, Hu, Hu et al. 2015, Hu, Wan et al. 2015);
ERBB2 R896C (Bose et al. 2013);
ERBB2 L755_T759del (Bose et al. 2013);
ERBB2 G776S (Fan et al. 2008);
ERBB2 Y772_A775dup (Wang et al. 2006);
Activation of RAS/RAF/MAPK signaling downstream of the following ERBB2 KD cancer mutants has not been studied and they are annotated as candidates:
ERBB2 L755M
ERBB2 L755W
ERBB2 D769Y
ERBB2 D769N
ERBB2 V777M
ERBB2 V777E
ERBB2 T733I
ERBB2 V842E
ERBB2 L869Q
ERBB2 H878R
ERBB2 R896H
ERBB2 G776C
ERBB2 G776L
ERBB2 G776V
Equation: Phosphorylated heterodimers of ERBB2 KD mutants:SHC1 [plasma membrane] + 2 ATP [cytosol] => Phosphorylated heterodimers of ERBB2 KD mutants:p-Y349,Y350-SHC1 [plasma membrane] + 2 ADP [cytosol]
Catalysed by: Phosphorylated heterodimers of ERBB2 KD mutants:SHC1 [plasma membrane], protein tyrosine kinase activity (EC 2.7.10.2)
Where:
  Phosphorylated heterodimers of ERBB2 KD mutants:p-Y349,Y350-SHC1 = complex of p-Y349,Y350-SHC1, Phosphorylated heterodimers of ERBB2 KD mutants
  p-Y349,Y350-SHC1: with O4'-phospho-L-tyrosine at 349, O4'-phospho-L-tyrosine at 350
References, PMID: 23220880, 16843263, 18039657, 30301790, 26545934, 28274957, 25994018, 18413839, 23948973, 25853726, 26375550, 22046346
Followed by: step 10

10. Phosphorylated heterodimers of ERBB2 KD mutants recruit GRB2:SOS1 through SHC1
For the following ERBB2 KD mutants that were shown to activate RAS/RAF/MAPK signaling, it is assumed that they, like phosphorylated heterodimers of the wild type ERBB2, bind to and phosphorylate SHC1, leading to recruitment of the GRB2:SOS1 complex:
ERBB2 L755P (Kancha et al. 2011);
ERBB2 L755S (Trowe et al. 2008, Kancha et al. 2011, Bose et al. 2013, Cocco et al. 2018);
ERBB2 I767M (Ng et al. 2015);
ERBB2 D769H (Bose et al. 2013);
ERBB2 V777L (Kancha et al. 2011, Bose et al. 2013);
ERBB2 G778_P780dup (Suzawa et al. 2016);
ERBB2 T798I (Hanker et al. 2017);
ERBB2 T798M (Kancha et al. 2011, Rexer et al. 2013);
ERBB2 V842I (Bose et al. 2013);
ERBB2 T862A (Kancha et al. 2011);
ERBB2 L869R (Hanker et al. 2017);
ERBB2 H878Y (Kancha et al. 2011, Hu, Hu et al. 2015, Hu, Wan et al. 2015);
ERBB2 R896C (Bose et al. 2013);
ERBB2 L755_T759del (Bose et al. 2013);
ERBB2 G776S (Fan et al. 2008);
ERBB2 Y772_A775dup (Wang et al. 2006);
Activation of RAS/RAF/MAPK signaling downstream of the following ERBB2 KD cancer mutants has not been studied and they are annotated as candidates:
ERBB2 L755M
ERBB2 L755W
ERBB2 D769Y
ERBB2 D769N
ERBB2 V777M
ERBB2 V777E
ERBB2 T733I
ERBB2 V842E
ERBB2 L869Q
ERBB2 H878R
ERBB2 R896H
ERBB2 G776C
ERBB2 G776L
ERBB2 G776V
Equation: GRB2-1:SOS1 [cytosol] + Phosphorylated heterodimers of ERBB2 KD mutants:p-Y349,Y350-SHC1 [plasma membrane] => Phosphorylated heterodimers of ERBB2 KD mutants:p-Y349,Y350-SHC1:GRB2:SOS1 [plasma membrane]
Where:
  GRB2-1:SOS1 = complex of GRB2-1, SOS1
  Phosphorylated heterodimers of ERBB2 KD mutants:p-Y349,Y350-SHC1:GRB2:SOS1 = complex of GRB2-1:SOS1, Phosphorylated heterodimers of ERBB2 KD mutants:p-Y349,Y350-SHC1
References, PMID: 16843263, 23220880, 18039657, 30301790, 26545934, 28274957, 25994018, 18413839, 23948973, 25853726, 26375550, 22046346
Followed by: step 11

11. RAS activation by SOS1 bound to phosphorylated heterodimers of ERBB2 KD mutants
For the following ERBB2 KD mutants that were shown to activate RAS/RAF/MAPK signaling, it is assumed that they, like phosphorylated heterodimers of the wild type ERBB2, bind to and phosphorylate SHC1, leading to recruitment of the GRB2:SOS1 complex and activating guanyl-nucleotide exchange on RAS:
ERBB2 L755P (Kancha et al. 2011);
ERBB2 L755S (Trowe et al. 2008, Kancha et al. 2011, Bose et al. 2013, Cocco et al. 2018);
ERBB2 I767M (Ng et al. 2015);
ERBB2 D769H (Bose et al. 2013);
ERBB2 V777L (Kancha et al. 2011, Bose et al. 2013);
ERBB2 G778_P780dup (Suzawa et al. 2016);
ERBB2 T798I (Hanker et al. 2017);
ERBB2 T798M (Kancha et al. 2011, Rexer et al. 2013);
ERBB2 V842I (Bose et al. 2013);
ERBB2 T862A (Kancha et al. 2011);
ERBB2 L869R (Hanker et al. 2017);
ERBB2 H878Y (Kancha et al. 2011, Hu, Hu et al. 2015, Hu, Wan et al. 2015);
ERBB2 R896C (Bose et al. 2013);
ERBB2 L755_T759del (Bose et al. 2013);
ERBB2 G776S (Fan et al. 2008);
ERBB2 Y772_A775dup (Wang et al. 2006);
Activation of RAS/RAF/MAPK signaling downstream of the following ERBB2 KD cancer mutants has not been studied and they are annotated as candidates:
ERBB2 L755M
ERBB2 L755W
ERBB2 D769Y
ERBB2 D769N
ERBB2 V777M
ERBB2 V777E
ERBB2 T733I
ERBB2 V842E
ERBB2 L869Q
ERBB2 H878R
ERBB2 R896H
ERBB2 G776C
ERBB2 G776L
ERBB2 G776V
Equation: p21 RAS:GDP [plasma membrane] + GTP [cytosol] => GDP [cytosol] + p21 RAS:GTP [plasma membrane]
Catalysed by: Phosphorylated heterodimers of ERBB2 KD mutants:p-Y349,Y350-SHC1:GRB2:SOS1 [plasma membrane], guanyl-nucleotide exchange factor activity
Where:
  p21 RAS:GDP = complex of GDP, mature p21 RAS
  mature p21 RAS = any of S-Farn-Me-PalmS KRAS4A, S-Farn-Me PalmS NRAS, S-Farn-Me-2xPalmS HRAS, S-Farn-Me KRAS4B
  S-Farn-Me-PalmS KRAS4A: with S-farnesyl-L-cysteine methyl ester at 186, S-palmitoyl-L-cysteine at 180
  S-Farn-Me PalmS NRAS: with S-farnesyl-L-cysteine methyl ester at 186, S-palmitoyl-L-cysteine at 181
  S-Farn-Me-2xPalmS HRAS: with S-farnesyl-L-cysteine methyl ester at 186, S-palmitoyl-L-cysteine at 181, S-palmitoyl-L-cysteine at 184
  S-Farn-Me KRAS4B: with S-farnesyl-L-cysteine methyl ester at 185
  p21 RAS:GTP = complex of GTP, mature p21 RAS
References, PMID: 16843263, 23220880, 18039657, 30301790, 26545934, 28274957, 25994018, 18413839, 23948973, 25853726, 26375550, 22046346

12. Phosphorylated heterodimers of ERBB2 KD mutants and EGFR bind GRB2:SOS1
The following EGFR-binding ERBB2 KD mutants that were shown to activate RAS/RAF/MAPK signaling, evidenced by activating phosphorylation of ERKs (MAPK1 and MAPK3), are assumed to, like the wild type ERBB2:EGFR heterodimer, directly bind to the GRB2:SOS1 complex:
ERBB2 L755S (Trowe et al. 2008, Kancha et al. 2011, Bose et al. 2013, Cocco et al. 2018);
ERBB2 L755P (Kancha et al. 2011);
ERBB2 I767M (Ng et al. 2015; binding to EGFR indirectly demonstrated by Bose et al. 2013);
ERBB2 D769H (Bose et al. 2013);
ERBB2 V777L (Kancha et al. 2011, Bose et al. 2013);
ERBB2 G778_P780dup (Suzawa et al. 2016);
ERBB2 T798M (Kancha et al. 2011, Rexer et al. 2013);
ERBB2 T798I (Hanker et al. 2017);
ERBB2 V842I (Bose et al. 2013);
ERBB2 T862A (Kancha et al. 2011);
ERBB2 H878Y (Kancha et al. 2011, Hu, Hu et al. 2015, Hu, Wan et al. 2015);
ERBB2 R896C (Bose et al. 2013);
ERBB2 L755_T759del (Bose et al. 2013);
ERBB2 Y772_A775dup (Wang et al. 2006);
Activation of RAS/RAF/MAPK signaling downstream of the following ERBB2 KD cancer mutants has not been studied and they are annotated as candidates:
ERBB2 L755M
ERBB2 L755W
ERBB2 D769Y
ERBB2 D769N
ERBB2 V777M
ERBB2 V777E
ERBB2 T733I
ERBB2 V842E
ERBB2 H878R
ERBB2 R896H
Equation: GRB2-1:SOS1 [cytosol] + p-6Y-ERBB2 KD mutants:EGF:p-6Y-EGFR [plasma membrane] => p-6Y-ERBB2 KD mutants:EGF:p-6Y-EGFR:GRB2:SOS1 [plasma membrane]
Where:
  p-6Y-ERBB2 KD mutants:EGF:p-6Y-EGFR:GRB2:SOS1 = complex of GRB2-1:SOS1, p-6Y-ERBB2 KD mutants:EGF:p-6Y-EGFR
References, PMID: 23220880, 16843263, 30301790, 26545934, 28274957, 25994018, 18413839, 23948973, 25853726, 26375550, 22046346
Followed by: step 13